Putative inhibitory pathway of the AP-SF-mediated anti-inflammatory response
Anti-inflammatory activity of AP-SF, a ginsenoside-enriched fraction, from Korean ginseng. Kwang-Soo Baek, et al. J Ginseng Res. 2015 Apr;39(2):155-161. PMC4452522, Fig. 5

Putative inhibitory pathway of the AP-SF-mediated anti-inflammatory response. TLR4: toll like receptor 4, MyD88: myeloid differentiation primary response protein-88, AP-1: activator protein-1.
